Curated chemical-gene interactions, Comparative Toxicogenomics Database
Organism: Oryctolagus cuniculus

Effects on cell and tissue processes:
- the compound inhibits the reaction [Benztropine results in increased negative regulation of voltage-gated potassium channel activity], in Heart Ventricles, Coronary Vessels, Myocytes, Smooth Muscle (PMID 35944222)
- the compound inhibits the reaction [Paliperidone Palmitate results in increased negative regulation of voltage-gated potassium channel activity involved in atrial cardiac muscle cell action potential repolarization], in Heart, Coronary Vessels, Myocytes, Smooth Muscle (PMID 37551856)
- the compound inhibits the reaction [remogliflozin etabonate results in increased vasodilation], in Femoral Artery (PMID 39788209)
- the compound results in decreased voltage-gated potassium channel activity, in Muscle, Smooth, Vascular, Cells, Cultured (PMID 39653067)
- [zotepine co-treated with the compound] results in decreased voltage-gated potassium channel activity, in Muscle, Smooth, Vascular, Cells, Cultured (PMID 39653067)

Compound: (2-isopropyl-5-methylcyclohexyl) diphenylphosphine oxide (MeSH C507236)
